Fatty acid biosynthesis, mitochondria in Phaeodactylum tricornutum CCAP 1055/1
Subsystem of iLB1027_lipid, a genome-scale metabolic model of Phaeodactylum tricornutum CCAP 1055/1. It holds 37 reactions and 8 genes.

1. (3Z)-butenoyl-CoA isomerase (BUT3ZI_m)
   Vinylacetyl-CoA → Crotonoyl-CoA  (mitochondria)
   Genes: PHATRDRAFT_18064

2. Acetyl Coa carboxylase  mitochondrial (ACCOACrm), EC 6.4.1.2
   Acetyl-CoA + ATP + Bicarbonate ⇌ ADP + H+ + Malonyl CoA + Phosphate  (mitochondria)

3. Malonyl CoA ACP transacylase  mitochondrial (MCOATAm), EC 2.3.1.85, 2.3.1.86, 2.3.1.0, 2.3.1.39, 2.3.1.-
   Acyl carrier protein + Malonyl CoA ⇌ CoA + Malonyl-[acyl-carrier protein]  (mitochondria)
   Genes: FABD

4. 3-oxoacyl-[acyl-carrier-protein] synthase (C4:0 forming)(mitochondrial) (3OAS40_m)
   Acetyl-ACP + H+ + Malonyl-[acyl-carrier protein] → Acyl carrier protein + Acetoacetyl-ACP + CO2  (mitochondria)
   Genes: FABFb

5. Acetyl CoA ACP transacylase (ACOATAm), EC 2.3.1.180, 2.3.1.85, 2.3.1.86, 2.3.1.179, 2.3.1.-, 2.3.1.38, 2.3.1.41
   Acyl carrier protein + Acetyl-CoA → Acetyl-ACP + CoA  (mitochondria)
   Genes: FABD

6. 3-oxoacyl-[acyl-carrier-protein] reductase (C4:0 forming)(mitochondrial) (3OAR40_m), EC 1.1.1.100
   Acetoacetyl-ACP + H+ + NADPH → (R)-3-Hydroxybutanoyl-[acyl-carrier protein] + NADP+  (mitochondria)
   Genes: PHATRDRAFT_10306

7. 3-hydroxyacyl-[acyl-carrier-protein] dehydratase (C4:1(2E) forming)(mitochondrial) (3HAD41_m)
   (R)-3-Hydroxybutanoyl-[acyl-carrier protein] → But-2-enoyl-[acyl-carrier protein] + H2O  (mitochondria)
   Genes: PHATRDRAFT_44982

8. Enoyl-[acyl-carrier-protein] reductase (NADH) (C4:0 forming)(mitochondrial) (EAR40_m)
   But-2-enoyl-[acyl-carrier protein] + H+ + NADH → Butyryl-ACP (n-C4:0ACP) + NAD+  (mitochondria)
   Genes: PHATRDRAFT_47536

9. 3-oxoacyl-[acyl-carrier-protein] synthase (C6:0 forming)(mitochondrial) (3OAS60_m), EC 2.3.1.86
   Butyryl-ACP (n-C4:0ACP) + H+ + Malonyl-[acyl-carrier protein] → 3-Oxohexanoyl-[acyl-carrier protein] + Acyl carrier protein + CO2  (mitochondria)
   Genes: FABFb

10. 3-oxoacyl-[acyl-carrier-protein] reductase (C6:0 forming)(mitochondrial) (3OAR60_m), EC 1.1.1.100, 2.3.1.-, 2.3.1.85
   3-Oxohexanoyl-[acyl-carrier protein] + H+ + NADPH → (R)-3-Hydroxyhexanoyl-[acyl-carrier protein] + NADP+  (mitochondria)
   Genes: PHATRDRAFT_10306

11. 3-hydroxyacyl-[acyl-carrier-protein] dehydratase (C6:1(2E) forming)(mitochondrial) (3HAD61_m)
   (R)-3-Hydroxyhexanoyl-[acyl-carrier protein] → H2O + Trans-Hex-2-enoyl-[acyl-carrier protein]  (mitochondria)
   Genes: PHATRDRAFT_44982

12. Enoyl-[acyl-carrier-protein] reductase (NADH) (C6:0 forming)(mitochondrial) (EAR60_m)
   H+ + NADH + Trans-Hex-2-enoyl-[acyl-carrier protein] → Hexanoyl-ACP (n-C6:0ACP) + NAD+  (mitochondria)
   Genes: PHATRDRAFT_47536

13. 3-oxoacyl-[acyl-carrier-protein] synthase (C8:0 forming)(mitochondrial) (3OAS80_m), EC 2.3.1.86
   H+ + Hexanoyl-ACP (n-C6:0ACP) + Malonyl-[acyl-carrier protein] → 3-Oxooctanoyl-[acyl-carrier protein] + Acyl carrier protein + CO2  (mitochondria)
   Genes: FABFb

14. 3-oxoacyl-[acyl-carrier-protein] reductase (C8:0 forming)(mitochondrial) (3OAR80_m), EC 1.1.1.100, 2.3.1.-, 2.3.1.85
   3-Oxooctanoyl-[acyl-carrier protein] + H+ + NADPH → (R)-3-Hydroxyoctanoyl-[acyl-carrier protein] + NADP+  (mitochondria)
   Genes: PHATRDRAFT_10306

15. 3-hydroxyacyl-[acyl-carrier-protein] dehydratase (C8:1(2E) forming)(mitochondrial) (3HAD81_m)
   (R)-3-Hydroxyoctanoyl-[acyl-carrier protein] → H2O + Trans-Oct-2-enoyl-[acyl-carrier protein]  (mitochondria)
   Genes: PHATRDRAFT_44982

16. Enoyl-[acyl-carrier-protein] reductase (NADH) (C8:0 forming)(mitochondrial) (EAR80_m)
   H+ + NADH + Trans-Oct-2-enoyl-[acyl-carrier protein] → NAD+ + Octanoyl-ACP (n-C8:0ACP)  (mitochondria)
   Genes: PHATRDRAFT_47536

17. 3-oxoacyl-[acyl-carrier-protein] synthase (C10:0 forming)(mitochondrial) (3OAS100_m), EC 2.3.1.86
   H+ + Malonyl-[acyl-carrier protein] + Octanoyl-ACP (n-C8:0ACP) → 3-Oxodecanoyl-[acyl-carrier protein] + Acyl carrier protein + CO2  (mitochondria)
   Genes: FABFb

18. 3-oxoacyl-[acyl-carrier-protein] reductase (C10:0 forming)(mitochondrial) (3OAR100_m), EC 1.1.1.100, 2.3.1.-, 2.3.1.85
   3-Oxodecanoyl-[acyl-carrier protein] + H+ + NADPH → (R)-3-Hydroxydecanoyl-[acyl-carrier protein] + NADP+  (mitochondria)
   Genes: PHATRDRAFT_10306

19. 3-hydroxyacyl-[acyl-carrier-protein] dehydratase (C10:1(2E) forming)(mitochondrial) (3HAD101_m)
   (R)-3-Hydroxydecanoyl-[acyl-carrier protein] → H2O + Trans-Dec-2-enoyl-[acyl-carrier protein]  (mitochondria)
   Genes: PHATRDRAFT_44982

20. Enoyl-[acyl-carrier-protein] reductase (NADH) (C10:0 forming)(mitochondrial) (EAR100_m)
   H+ + NADH + Trans-Dec-2-enoyl-[acyl-carrier protein] → Decanoyl-ACP (n-C10:0ACP) + NAD+  (mitochondria)
   Genes: PHATRDRAFT_47536

21. 3-oxoacyl-[acyl-carrier-protein] synthase (C12:0 forming)(mitochondrial) (3OAS120_m), EC 2.3.1.86
   Decanoyl-ACP (n-C10:0ACP) + H+ + Malonyl-[acyl-carrier protein] → 3-Oxododecanoyl-[acyl-carrier protein] + Acyl carrier protein + CO2  (mitochondria)
   Genes: FABFb

22. 3-oxoacyl-[acyl-carrier-protein] reductase (C12:0 forming)(mitochondrial) (3OAR120_m), EC 1.1.1.100, 2.3.1.-, 2.3.1.85
   3-Oxododecanoyl-[acyl-carrier protein] + H+ + NADPH → (R)-3-Hydroxydodecanoyl-[acyl-carrier protein] + NADP+  (mitochondria)
   Genes: PHATRDRAFT_10306

23. 3-hydroxyacyl-[acyl-carrier-protein] dehydratase (C12:1(2E) forming)(mitochondrial) (3HAD121_m), EC 4.2.1.61
   (R)-3-Hydroxydodecanoyl-[acyl-carrier protein] → H2O + Trans-Dodec-2-enoyl-[acyl-carrier protein]  (mitochondria)
   Genes: PHATRDRAFT_44982

24. Enoyl-[acyl-carrier-protein] reductase (NADH) (C12:0 forming)(mitochondrial) (EAR120_m)
   H+ + NADH + Trans-Dodec-2-enoyl-[acyl-carrier protein] → Dodecanoyl-ACP (n-C12:0ACP) + NAD+  (mitochondria)
   Genes: PHATRDRAFT_47536

25. 3-oxoacyl-[acyl-carrier-protein] synthase (C14:0 forming)(mitochondrial) (3OAS140_m), EC 2.3.1.86
   Dodecanoyl-ACP (n-C12:0ACP) + H+ + Malonyl-[acyl-carrier protein] → 3-Oxotetradecanoyl-[acyl-carrier protein] + Acyl carrier protein + CO2  (mitochondria)
   Genes: FABFb

26. 3-oxoacyl-[acyl-carrier-protein] reductase (C14:0 forming)(mitochondrial) (3OAR140_m), EC 1.1.1.100, 2.3.1.-, 2.3.1.85
   3-Oxotetradecanoyl-[acyl-carrier protein] + H+ + NADPH → (R)-3-Hydroxytetradecanoyl-[acyl-carrier protein] + NADP+  (mitochondria)
   Genes: PHATRDRAFT_10306

27. 3-hydroxyacyl-[acyl-carrier-protein] dehydratase (C14:1(2E) forming)(mitochondrial) (3HAD141_m), EC 4.2.1.61
   (R)-3-Hydroxytetradecanoyl-[acyl-carrier protein] → H2O + Trans-Tetradec-2-enoyl-[acyl-carrier protein]  (mitochondria)
   Genes: PHATRDRAFT_44982

28. Enoyl-[acyl-carrier-protein] reductase (NADH) (C14:0 forming)(mitochondrial) (EAR140_m)
   H+ + NADH + Trans-Tetradec-2-enoyl-[acyl-carrier protein] → Myristoyl-ACP (n-C14:0ACP) + NAD+  (mitochondria)
   Genes: PHATRDRAFT_47536

29. 3-oxoacyl-[acyl-carrier-protein] synthase (C16:0 forming)(mitochondrial) (3OAS160_m), EC 2.3.1.86
   H+ + Malonyl-[acyl-carrier protein] + Myristoyl-ACP (n-C14:0ACP) → 3-Oxohexadecanoyl-[acyl-carrier protein] + Acyl carrier protein + CO2  (mitochondria)
   Genes: FABFb

30. 3-oxoacyl-[acyl-carrier-protein] reductase (C16:0 forming)(mitochondrial) (3OAR160_m), EC 1.1.1.100, 2.3.1.-, 2.3.1.85
   3-Oxohexadecanoyl-[acyl-carrier protein] + H+ + NADPH → R-3-hydroxypalmitoyl-[acyl-carrier protein] + NADP+  (mitochondria)
   Genes: PHATRDRAFT_10306

31. 3-hydroxyacyl-[acyl-carrier-protein] dehydratase (C16:1(2E) forming)(mitochondrial) (3HAD161_m), EC 4.2.1.61
   R-3-hydroxypalmitoyl-[acyl-carrier protein] → H2O + Trans-Hexadec-2-enoyl-[acyl-carrier protein]  (mitochondria)
   Genes: PHATRDRAFT_44982

32. Enoyl-[acyl-carrier-protein] reductase (NADH) (C16:0 forming)(mitochondrial) (EAR160_m)
   H+ + NADH + Trans-Hexadec-2-enoyl-[acyl-carrier protein] → NAD+ + Palmitoyl-ACP (n-C16:0ACP)  (mitochondria)
   Genes: PHATRDRAFT_47536

33. Fatty-acyl-ACP hydrolase (n-C16:0) (FA160ACPH_m)
   H2O + Palmitoyl-ACP (n-C16:0ACP) → Acyl carrier protein + H+ + Hexadecanoate (n-C16:0)  (mitochondria)
   Genes: PHATRDRAFT_draft765

34. Long-chain acyl-CoA synthetase (16:0) (FACOAL_160_m)
   ATP + CoA + Hexadecanoate (n-C16:0) → AMP + Palmitoyl-CoA (n-C16:0CoA) + Diphosphate  (mitochondria)
   Genes: PHATRDRAFT_54151

35. Proteolysis of btnccp, mitochondria (BTNCCPP_m)
   Holo-[carboxylase] + H2O → Apocarboxlase (no lys residue) + Biocyt c  (mitochondria)

36. Accp formation, mitochondria (ACCPF_m)
   Apocarboxlase (no lys residue) + L-Lysine → Apo-carboxylase + H2O + H+  (mitochondria)

37. Biotinidase (biotin), mitochondrial (BTNDm), EC 3.5.1.12
   Biocyt c + H2O → Biotin + L-Lysine  (mitochondria)